MNXR171134: reaction in the MetaNetX namespace

Reaction: hexadecanoyl-CoA (MNXM1106160) + glycine (MNXM29) = H(+) (MNXM1) + N-hexadecanoylglycine (MNXM67529) + CoA (MNXM727276)
Mass and charge balanced.

The same reaction in each source database:
- Rhea 58536: hexadecanoyl-CoA + glycine = N-hexadecanoylglycine + CoA + H(+)
